Pathway figure: Cancer Initiation, Progression and Resistance: Are Phytocannabinoids from Cannabis sativa L. Promising Compounds?
Paper: Cancer Initiation, Progression and Resistance: Are Phytocannabinoids from Cannabis sativa L. Promising Compounds?. Ersilia Nigro, et al. Molecules. 2021 May;26(9):2668. PMC8124362, F1

Caption: (A) General overview of cannabinoids’ biosynthetic pathway; (B) Butanoyl-CoA is involved in the biosynthesis of propyl cannabinoids, of which cannabigerovarinic acid (CBGVA) is the precursor compound.
